Enzyme: MINK1
Organism: Homo sapiens
Modification: phosphorylation
Protein name: Misshapen-like kinase 1

Substrates and sites (the sources may list a subunit or partner of the modifying enzyme):
NR3C1: Thr524 [PhosphoSite, REACH, Sparser; PMID 33744286]; Thr562 [PhosphoSite]; Thr635 [PhosphoSite]
PRICKLE1: Thr370 [SIGNOR; PMID 22037766]
SMAD1: Thr322 [PhosphoSite, SIGNOR, dbPTM; PMID 21690388]